Manganese
organism not stated, Comparative Toxicogenomics Database, MeSH D008345

Manganese results in decreased expression of protein:
- SLC1A5, SLC38A2, SLC7A8 (PMID 20737472)
- SLC1A2 (PMID 24469401)

Manganese results in increased expression of:
- NOS2, TSPO (PMID 12106778)
- PTGS2 (PMID 22245093)

Manganese results in increased expression of protein:
- NOS1, TSPO (PMID 10206825)

Manganese results in increased activity of protein:
- GLUL (PMID 21254280)

Manganese results in decreased activity of protein:
- LRRK2 (PMID 20205471)

Manganese results in increased activity of protein mutant form:
- LRRK2 (PMID 20205471)

Manganese results in decreased expression of:
- SLC6A3 (PMID 23313730)

Interactions in context:
- [Manganese co-treated with [Adenosine Triphosphate co-treated with Magnesium]] promotes the reaction [EGF protein results in increased phosphorylation of AGT protein modified form] (PMID 3527812)
- [Manganese co-treated with [Adenosine Triphosphate co-treated with Magnesium]] promotes the reaction [INS protein results in increased phosphorylation of AGT protein modified form] (PMID 3527812)
- Manganese affects the reaction [CASP3 protein results in increased hydrolysis of and results in increased activity of PRKCD protein] (PMID 21310168)
- Nickel inhibits the reaction [Manganese results in increased activity of GLUL protein] (PMID 21254280)
- 1H-(1,2,4)oxadiazolo(4,3-a)quinoxalin-1-one inhibits the reaction [Manganese promotes the reaction [[IFNG protein co-treated with TNF protein] results in increased chemical synthesis of Nitric Oxide]] (PMID 18335517)
- [Manganese co-treated with IFNG protein co-treated with TNF protein] results in increased expression of NOS2 protein (PMID 18335517)
- Manganese promotes the reaction [[IFNG protein co-treated with TNF protein] results in increased chemical synthesis of Nitric Oxide] (PMID 18335517)
- Manganese promotes the reaction [[IFNG protein co-treated with TNF protein] results in increased expression of NOS2 mRNA] (PMID 18335517)
- Manganese results in increased activity of [IFNG protein co-treated with TNF protein] (PMID 18335517)
- NFKBIA protein affects the reaction [Manganese promotes the reaction [[IFNG protein co-treated with TNF protein] results in increased chemical synthesis of Nitric Oxide]] (PMID 18335517)
- NFKBIA protein affects the reaction [Manganese promotes the reaction [[IFNG protein co-treated with TNF protein] results in increased expression of NOS2 mRNA]] (PMID 18335517)
- Magnesium promotes the reaction [Manganese promotes the reaction [[ITGA7 protein binds to ITGB1 protein] which binds to invasin, Yersinia]] (PMID 21584882)
- Manganese promotes the reaction [[ITGA7 protein binds to ITGB1 protein] which binds to invasin, Yersinia] (PMID 21584882)
- Manganese promotes the reaction [Magnesium promotes the reaction [[ITGA7 protein binds to ITGB1 protein] which binds to invasin, Yersinia]] (PMID 21584882)
- Adenosine Triphosphate affects the reaction [Manganese results in increased activity of LRRK2 protein mutant form] (PMID 20205471)
- Manganese affects the reaction [alpha,beta-methyleneadenosine 5'-triphosphate binds to LRRK2 protein] (PMID 20205471)
- Manganese inhibits the reaction [LRRK2 protein results in increased metabolism of Adenosine Triphosphate] (PMID 20205471)
- Manganese promotes the reaction [LRRK2 protein binds to Adenosine Triphosphate] (PMID 20205471)
- Manganese promotes the reaction [LRRK2 protein mutant form results in increased phosphorylation of MBP protein] (PMID 20205471)
- [LTF protein binds to Manganese] promotes the reaction [LTF protein binds to Superoxides] (PMID 17919719)
- [LTF protein binds to Manganese] which results in increased chemical synthesis of Hydrogen Peroxide (PMID 17919719)
- Manganese promotes the reaction [NOS2 protein results in increased chemical synthesis of Nitric Oxide] (PMID 15010209)
- [S100A8 protein binds to S100A9] which binds to Manganese (PMID 23276281)
- SLC11A2 protein results in increased transport of Manganese (PMID 11933051, 20105537)
- SLC11A2 results in increased transport of Manganese (PMID 17615110)
- TF protein binds to and results in increased transport of Manganese (PMID 23146871)
- Manganese inhibits the reaction [[1-oleoyl-2-acetylglycerol results in increased activity of TRPC3 protein] which results in increased uptake of Calcium] (PMID 23131343)
- [Pyrazoles results in decreased activity of TRPC3 protein] inhibits the reaction [1-oleoyl-2-acetylglycerol results in increased transport of Manganese] (PMID 23131343)
- [Pyrazoles results in decreased activity of TRPC3 protein] inhibits the reaction [Adenosine Triphosphate results in increased transport of Manganese] (PMID 23131343)
- TRPC3 protein affects the reaction [Manganese inhibits the reaction [Adenosine Triphosphate results in increased uptake of Calcium]] (PMID 23131343)

Effects on cell and tissue processes:
- [Manganese co-treated with NGF protein] results in increased apoptotic process, in PC12 Cells (PMID 25448048)
- pifithrin-beta inhibits the reaction [[Manganese co-treated with NGF protein] results in increased apoptotic process], in PC12 Cells (PMID 25448048)
- pifithrin inhibits the reaction [[Manganese co-treated with NGF protein] results in increased apoptotic process], in PC12 Cells (PMID 25448048)
- [Manganese co-treated with NGF protein] results in decreased cell population proliferation, in PC12 Cells (PMID 25448048)
- [[manganese chloride results in increased abundance of Manganese] co-treated with [Copper Sulfate results in increased abundance of Copper]] results in increased glutathione binding (PMID 30537864)
- [Manganese co-treated with Mercury co-treated with Copper] results in increased glutathione binding (PMID 30537864)
- [Manganese co-treated with NGF protein] results in increased hydrogen peroxide biosynthetic process, in PC12 Cells (PMID 25448048)
- pifithrin-beta inhibits the reaction [[Manganese co-treated with NGF protein] results in increased hydrogen peroxide biosynthetic process], in PC12 Cells (PMID 25448048)
- pifithrin inhibits the reaction [[Manganese co-treated with NGF protein] results in increased hydrogen peroxide biosynthetic process], in PC12 Cells (PMID 25448048)
- [Manganese binds to phthalic acid binds to 1,10-phenanthroline] which results in increased hydrogen peroxide catabolic process (PMID 22659117)
- Manganese results in decreased oxidative phosphorylation, in Astrocytes (PMID 12106778)
- Manganese results in decreased positive regulation of glucose import, in Astrocytes (PMID 12106778)
- Manganese results in increased positive regulation of L-arginine import across plasma membrane, in Astrocytes (PMID 12106778)
- Manganese results in increased positive regulation of wound healing, in Tissues (PMID 11214479)
- [Manganese co-treated with NGF protein] results in increased reactive oxygen species metabolic process, in PC12 Cells (PMID 25448048)
- pifithrin-beta inhibits the reaction [[Manganese co-treated with NGF protein] results in increased reactive oxygen species metabolic process], in PC12 Cells (PMID 25448048)
- pifithrin inhibits the reaction [[Manganese co-treated with NGF protein] results in increased reactive oxygen species metabolic process], in PC12 Cells (PMID 25448048)
- [Manganese co-treated with NGF protein] affects regulation of mitochondrial membrane potential, in PC12 Cells (PMID 25448048)
- pifithrin-beta inhibits the reaction [[Manganese co-treated with NGF protein] affects regulation of mitochondrial membrane potential], in PC12 Cells (PMID 25448048)
- pifithrin inhibits the reaction [[Manganese co-treated with NGF protein] affects regulation of mitochondrial membrane potential], in PC12 Cells (PMID 25448048)
- Manganese affects regulation of protein catabolic process, in Neurons (PMID 25149416)
- Manganese affects vesicle-mediated transport, in Neurons (PMID 25149416)
